belnacasan
Rattus norvegicus, Comparative Toxicogenomics Database, MeSH C520022

Belnacasan results in decreased activity of protein:
- Casp1 (PMID 34935985)

Interactions in context:
- belnacasan inhibits the reaction [Clozapine results in increased secretion of CXCL1 protein] (PMID 34935985)
- belnacasan inhibits the reaction [Clozapine results in increased secretion of IL1B protein] (PMID 34935985)
- belnacasan inhibits the reaction [Clozapine results in increased secretion of TNF protein] (PMID 34935985)

Effects on cell and tissue processes:
- belnacasan inhibits the reaction [[Clozapine results in increased positive regulation of cytokine production involved in inflammatory response] which results in increased secretion of CXCL1 protein], in Blood (PMID 34935985)
- belnacasan inhibits the reaction [[Clozapine results in increased positive regulation of cytokine production involved in inflammatory response] which results in increased secretion of CXCL1 protein], in Spleen (PMID 34935985)
- belnacasan inhibits the reaction [[Clozapine results in increased positive regulation of cytokine production involved in inflammatory response] which results in increased secretion of CXCL1 protein], in Bone Marrow (PMID 34935985)
- belnacasan inhibits the reaction [[Clozapine results in increased positive regulation of cytokine production involved in inflammatory response] which results in increased secretion of IL1B protein], in Blood (PMID 34935985)
- belnacasan inhibits the reaction [[Clozapine results in increased positive regulation of cytokine production involved in inflammatory response] which results in increased secretion of IL1B protein], in Spleen (PMID 34935985)
- belnacasan inhibits the reaction [[Clozapine results in increased positive regulation of cytokine production involved in inflammatory response] which results in increased secretion of IL1B protein], in Bone Marrow (PMID 34935985)
- belnacasan inhibits the reaction [[Clozapine results in increased positive regulation of cytokine production involved in inflammatory response] which results in increased secretion of TNF protein], in Blood (PMID 34935985)
- belnacasan inhibits the reaction [[Clozapine results in increased positive regulation of cytokine production involved in inflammatory response] which results in increased secretion of TNF protein], in Spleen (PMID 34935985)
- belnacasan inhibits the reaction [[Clozapine results in increased positive regulation of cytokine production involved in inflammatory response] which results in increased secretion of TNF protein], in Bone Marrow (PMID 34935985)
